Compound: UK 63598
KEGG compound C15764

Properties
* Formula: C53H62N10O14S2
* Exact mass: 1126.3888
* Mol weight: 1127.25
* Sequence: 0 3HQA  1 D-Ser  2 Ala  3 Cys  4 N-Methyl-cyclopropane  (Dimer)
* Type: NRP

Comment
* 3 Cys is modified by N,S-dimethyl. (i.e. N,S-Dimethylcysteine)

Cross-references
* PubChem: 47205090
* ChEBI: 87399
* KNApSAcK: C00017659
* NIKKAJI: J2.543.800K
